fabG4 (3-oxoacyl-[acyl-carrier-protein] reductase [NADH], I6Y778), Mycobacterium tuberculosis H37Rv
============================================================

Lipid metabolism enzyme curated in SwissLipids (SLP:000001158). Curated reactions: 2.

- (3R)-hydroxyhexanoyl-CoA + NAD+ => H+ + 3-oxohexanoyl-CoA + NADH [RHEA:45829]
- NAD+ + (3R)-hydroxydecanoyl-CoA => 3-oxodecanoyl-CoA + H+ + NADH [RHEA:45833]